Pathway figure: Review of the endocrine organ–like tumor hypothesis of cancer cachexia in pancreatic ductal adenocarcinoma
Paper: Review of the endocrine organ–like tumor hypothesis of cancer cachexia in pancreatic ductal adenocarcinoma. Ying-Chun Yu, et al. Front Oncol. 2022;12:1057930. PMC9713001, F4
Possible Homo sapiens genes, matched automatically to the figure's text: KRAS, SMAD4, STAT3, MTOR, SLC7A11, SLC3A2, ULK1, GPX4, ATG7, ATG3
Possible Mus musculus genes, matched automatically to the figure's text: Kras, Smad4, Stat3, Mtor, ras, Slc7a11, Slc3a2, Ulk1, Gpx4, Atg7, Atg3

Caption: Metabolic remolding is influenced by genetic instability in PDAC. (A) Genetic mutations: PDAC is affected by high frequencies of aberrations and mutations in KRAS, P16/CDKN2A, TP53, and SMAD4. KRAS is involved in the RAF/mitogen-associated protein kinase pathway and the phosphoinositol 3-kinase (PI3K) pathway. P16/CDKN2 mediates the PI3K/AKT/mTOR pathway. TP53 influences the transforming growth factor-beta (TGF-β)/Smad4 pathway. (B) Mutated forms of KRAS, TP53, P16/CDKN2, and SMAD4 promote glucose (Glc) uptake and enhance glycolytic flux, including the production of lactate (Lac). KRAS and TP53 can both reprogram glutamine (Gln) metabolism to balance cellular redox homeostasis. Pancreatic cancer induces metabolic shifts, including increased glycolysis, lipogenesis, glutaminolysis, and autophagy, which are related to cachexia.
